Marcksl1 (MGI:MGI:97143)
GO-CAM causal activity model. Organism: Mus musculus.

Annotated activities:
- Marcksl1 acts causally upstream of or within positive regulation of cell population proliferation [direct assay: PMID 17688421]